Organism: Homo sapiens

Regulation collected from pathway and interaction resources:
FGF2 (Fibroblast growth factor 2) acts on [this complex] [ICELLNET; PMID 24216509]

Intercellular roles and location: cell surface, ecm, extracellular, ligand, plasma membrane, plasma membrane transmembrane, receptor, transmembrane

Target: FGFR1+TGFBR3
Identifier: complex of P11362_Q03167